Menaquinone biosynthesis in Mesorhizobium japonicum (strain LMG 29417 / CECT 9101 / MAFF 303099) (Mesorhizobium loti (strain MAFF 303099))

Class: Quinol/quinone metabolism

Sub-pathway: menaquinol from 1,4-dihydroxy-2-naphthoate
Step 2 of 2: Ubiquinone/menaquinone biosynthesis C-methyltransferase UbiE, gene ubiE (mlr3165), UniProt Q98GV1, EC 2.1.1.163, 2.1.1.201
  a 2-demethylmenaquinol + S-adenosyl-L-methionine = a menaquinol + S-adenosyl-L-homocysteine + H(+) [RHEA:42640]
  a 2-methoxy-6-(all-trans-polyprenyl)benzene-1,4-diol + S-adenosyl-L-methionine = a 5-methoxy-2-methyl-3-(all-trans-polyprenyl)benzene-1,4-diol + S-adenosyl-L-homocysteine + H(+) [RHEA:28286]
  Function: Methyltransferase required for the conversion of demethylmenaquinol (DMKH2) to menaquinol (MKH2) and the conversion of 2-polyprenyl-6-methoxy-1,4-benzoquinol (DDMQH2) to 2-polyprenyl-3-methyl-6-methoxy-1,4-benzoquinol (DMQH2).
  Evidence for the pathway: by sequence model
